# LBP (lipopolysaccharide binding protein)

Organism: Homo sapiens
Source: OmniPath curated transcription factor targets

Targets, with the resources that list them (1):
- IL4 (interleukin 4): PAZAR; PMID 10973979
